A compound

Properties
- Formula: C15H22O2
- Exact mass: 234.162
- Mol weight: 234.334

Reactions
- Germacra-1(10),4,11(13)-trien-12-ol + 2 [Reduced NADPH---hemoprotein reductase] + 2 Oxygen <=> this compound + 2 [Oxidized NADPH---hemoprotein reductase] + 3 H2O (R09548, EC 1.14.14.95, 1.1.1.314)
- this compound + [Reduced NADPH---hemoprotein reductase] + Oxygen <=> Costunolide + [Oxidized NADPH---hemoprotein reductase] + 2 H2O (R09575, EC 1.14.14.150, 1.14.13.120)
- (+)-Germacrene A + 3 [Reduced NADPH---hemoprotein reductase] + 3 Oxygen <=> this compound + 3 [Oxidized NADPH---hemoprotein reductase] + 4 H2O (R12128, EC 1.14.14.95)
- Germacra-1(10),4,11(13)-trien-12-al + [Reduced NADPH---hemoprotein reductase] + Oxygen <=> this compound + [Oxidized NADPH---hemoprotein reductase] + H2O (R12130, EC 1.14.14.95)
- this compound + [Reduced NADPH---hemoprotein reductase] + Oxygen <=> 6alpha-Hydroxygermacra-1(10),4,11(13)-trien-12-oate + [Oxidized NADPH---hemoprotein reductase] + H2O (R12131, EC 1.14.14.150)
- this compound + [Reduced NADPH---hemoprotein reductase] + Oxygen <=> 8beta-Hydroxygermacrene A acid + [Oxidized NADPH---hemoprotein reductase] + H2O (R12266, EC 1.14.14.168)
- this compound + [Reduced NADPH---hemoprotein reductase] + Oxygen <=> 8alpha-Hydroxygermacra-1(10),4,11(13)-trien-12-oate + [Oxidized NADPH---hemoprotein reductase] + H2O (R12273, EC 1.14.14.170)
- this compound + [Reduced NADPH---hemoprotein reductase] + Oxygen <=> 8-epi-Inunolide + [Oxidized NADPH---hemoprotein reductase] + 2 H2O (R12275, EC 1.14.14.170)

Pathways
- Sesquiterpenoid and triterpenoid biosynthesis (map00909)
- Biosynthesis of secondary metabolites (map01110)

Classification
- Lipids > PR  Prenol lipids > PR01 Isoprenoids > PR0103 C15 isoprenoids (sesquiterpenes) > PR010309 Germacrane sesquiterpenoids
- Phytochemical compounds > Terpenoids > Sesquiterpenoids (C15) > Germacrenes

This compound is Germacrene A acid.
KEGG compound C19678
Also called: Germacra-1(10),4,11(13)-trien-12-oate

Cross-references
- PubChem: 135626146
- KNApSAcK: C00037175
